MCPIP1-mediated NFIC alternative splicing inhibits proliferation of triple-negative breast cancer via cyclin D1-Rb-E2F1 axis
MCPIP1-mediated NFIC alternative splicing inhibits proliferation of triple-negative breast cancer via cyclin D1-Rb-E2F1 axis. Fengxia Chen, et al. Cell Death Dis. 2021 Apr;12(4):370. PMC8024338, F8

MCPIP1 regulated NFIC exons 9 and 10 skipping to promote the production of CTF5 which downregulated cyclin D1-Rb-E2F1 axis to induce cell cycle arrest at G0/G1 stage, ultimately leading to inhibition of TNBC cell proliferation.

Possible Homo sapiens genes, matched automatically to the figure's text: NFIC, E2F1, CCND1, CDK4
Possible Mus musculus genes, matched automatically to the figure's text: Nfic, E2f1, Ccnd1, Cdk4
